PLEKHJ1: innate immunity interactions
Curated in InnateDB. Organism: Homo sapiens.

- APP interacts with PLEKHJ1 (physical association). protein array, PMID 21832049
- IKBKG interacts with PLEKHJ1 (physical association). protein array, PMID 20098747